Organism: Crocosmia x crocosmiiflora (Montbretia) (Crocosmia aurea x Crocosmia pottsii)

Member: Myricetin 3-O-glucosyl 1,2-rhamnoside 6'-O-caffeoyltransferase AT1, gene AT1, UniProt A0A2Z5CVQ4, EC 2.3.1.-
  myricetin 3-O-[beta-D-glucosyl-(1->2)-alpha-L-rhamnoside] + (E)-caffeoyl-CoA => myricetin 3-O-[(6-O-(E)-caffeoyl-beta-D-glucosyl)-(1->2)-alpha-L-rhamnoside] + CoA [RHEA:61152] PMID:29967287
  Evidence for the pathway: curator inference
Member: Myricetin 3-O-glucosyl 1,2-rhamnoside 6'-O-caffeoyltransferase AT2, gene AT2, UniProt A0A2Z5CVK5, EC 2.3.1.-
  myricetin 3-O-[beta-D-glucosyl-(1->2)-alpha-L-rhamnoside] + (E)-caffeoyl-CoA => myricetin 3-O-[(6-O-(E)-caffeoyl-beta-D-glucosyl)-(1->2)-alpha-L-rhamnoside] + CoA [RHEA:61152] PMID:29967287
  Evidence for the pathway: curator inference
Member: Flavonoid 3'-monooxygenase CYP75B137, gene CYP75B137, UniProt A0A4D6Q415, EC 1.14.14.82
  a 3'-unsubstituted flavone + reduced [NADPH--hemoprotein reductase] + O2 => a 3'-hydroxyflavone + oxidized [NADPH--hemoprotein reductase] + H2O + H(+) [RHEA:16337] PMID:31004005
  (2S)-naringenin + reduced [NADPH--hemoprotein reductase] + O2 => (S)-eriodictyol + oxidized [NADPH--hemoprotein reductase] + H2O + H(+) [RHEA:61096] PMID:31004005
  (2R,3R)-dihydrokaempferol + reduced [NADPH--hemoprotein reductase] + O2 => (2R,3R)-dihydroquercetin + oxidized [NADPH--hemoprotein reductase] + H2O + H(+) [RHEA:61112] PMID:31004005
  kaempferol + reduced [NADPH--hemoprotein reductase] + O2 => quercetin + oxidized [NADPH--hemoprotein reductase] + H2O + H(+) [RHEA:61124] PMID:31004005
  Cofactors: heme
  Location: Membrane; Single-pass membrane protein
  Evidence for the pathway: curator inference
Member: Flavonoid 3',5'-hydroxylase CYP75B138, gene CYP75B138, UniProt A0A4D6Q414, EC 1.14.14.81
  a 3',5'-unsubstituted flavanone + 2 reduced [NADPH--hemoprotein reductase] + 2 O2 => a 3',5'-dihydroxyflavanone + 2 oxidized [NADPH--hemoprotein reductase] + 2 H2O + 2 H(+) [RHEA:55448] PMID:31004005
  a 3',5'-unsubstituted flavanone + reduced [NADPH--hemoprotein reductase] + O2 => a 3'-hydroxy,5'-unsubstituted flavanone + oxidized [NADPH--hemoprotein reductase] + H2O + H(+) [RHEA:10592] PMID:31004005
  a 3'-hydroxy,5'-unsubstituted flavanone + reduced [NADPH--hemoprotein reductase] + O2 => a 3',5'-dihydroxyflavanone + oxidized [NADPH--hemoprotein reductase] + H2O + H(+) [RHEA:18797] PMID:31004005
  (2S)-naringenin + 2 reduced [NADPH--hemoprotein reductase] + 2 O2 => (2S)-dihydrotricetin + 2 oxidized [NADPH--hemoprotein reductase] + 2 H2O + 2 H(+) [RHEA:61104] PMID:31004005
  (2S)-naringenin + reduced [NADPH--hemoprotein reductase] + O2 => (S)-eriodictyol + oxidized [NADPH--hemoprotein reductase] + H2O + H(+) [RHEA:61096] PMID:31004005
  (S)-eriodictyol + reduced [NADPH--hemoprotein reductase] + O2 => (2S)-dihydrotricetin + oxidized [NADPH--hemoprotein reductase] + H2O + H(+) [RHEA:61100] PMID:31004005
  (2R,3R)-dihydrokaempferol + 2 reduced [NADPH--hemoprotein reductase] + 2 O2 => (2R,3R)-dihydromyricetin + 2 oxidized [NADPH--hemoprotein reductase] + 2 H2O + 2 H(+) [RHEA:61108] PMID:31004005
  (2R,3R)-dihydrokaempferol + reduced [NADPH--hemoprotein reductase] + O2 => (2R,3R)-dihydroquercetin + oxidized [NADPH--hemoprotein reductase] + H2O + H(+) [RHEA:61112] PMID:31004005
  (2R,3R)-dihydroquercetin + reduced [NADPH--hemoprotein reductase] + O2 => (2R,3R)-dihydromyricetin + oxidized [NADPH--hemoprotein reductase] + H2O + H(+) [RHEA:61116] PMID:31004005
  kaempferol + 2 reduced [NADPH--hemoprotein reductase] + 2 O2 => myricetin + 2 oxidized [NADPH--hemoprotein reductase] + 2 H2O + 2 H(+) [RHEA:61120] PMID:31004005
  kaempferol + reduced [NADPH--hemoprotein reductase] + O2 => quercetin + oxidized [NADPH--hemoprotein reductase] + H2O + H(+) [RHEA:61124] PMID:31004005
  quercetin + reduced [NADPH--hemoprotein reductase] + O2 => myricetin + oxidized [NADPH--hemoprotein reductase] + H2O + H(+) [RHEA:61128] PMID:31004005
  Cofactors: heme
  Location: Membrane; Single-pass membrane protein
  Function: Flavonoid 3',5'-hydroxylase that catalyzes the 3'- and 5'-hydroxylation of flavanones, dihydroflavonols and flavonols (PubMed:31004005). Converts narigenin to dihydrotricetin (pentahydroxyflavanone), dihydrokaempferol to dihydromyricetin and kaempferol to myricetin, via the 3'-hydroxylated intermediates eriodictyol, dihydroquercetin, and quercetin, respectively (PubMed:31004005).
  Evidence for the pathway: curator inference
Member: Flavanone 3-dioxygenase F3H1, gene F3H-1, UniProt A0A4D6Q9B0, EC 1.14.11.9
  a (2S)-flavan-4-one + 2-oxoglutarate + O2 => a (2R,3R)-dihydroflavonol + succinate + CO2 [RHEA:18621] PMID:31004005
  (2S)-naringenin + 2-oxoglutarate + O2 => (2R,3R)-dihydrokaempferol + succinate + CO2 [RHEA:61084] PMID:31004005
  (S)-eriodictyol + 2-oxoglutarate + O2 => (2R,3R)-dihydroquercetin + succinate + CO2 [RHEA:61088] PMID:31004005
  Cofactors: L-ascorbate, Fe(2+)
  Function: Catalyzes the 3-beta-hydroxylation of (2S)-flavanones to 2R,3R-dihydroflavonols, which are intermediates in the biosynthesis of flavonols, anthocyanidins, catechins and proanthocyanidins in plants (PubMed:31004005). Can act on naringenin to produce dihydrokaempferol, and on eriodictyol to produced dihydroquercetin (PubMed:31004005).
  Evidence for the pathway: curator inference
Member: Flavanone 3-dioxygenase F3H2, gene F3H-2, UniProt A0A4D6Q4T7, EC 1.14.11.9
  a (2S)-flavan-4-one + 2-oxoglutarate + O2 => a (2R,3R)-dihydroflavonol + succinate + CO2 [RHEA:18621] PMID:31004005
  (2S)-naringenin + 2-oxoglutarate + O2 => (2R,3R)-dihydrokaempferol + succinate + CO2 [RHEA:61084] PMID:31004005
  (S)-eriodictyol + 2-oxoglutarate + O2 => (2R,3R)-dihydroquercetin + succinate + CO2 [RHEA:61088] PMID:31004005
  Cofactors: L-ascorbate, Fe(2+)
  Evidence for the pathway: curator inference
Member: Flavonol synthase 1, gene FLS1, UniProt A0A4D6Q440, EC 1.14.20.6
  a (2R,3R)-dihydroflavonol + 2-oxoglutarate + O2 => a flavonol + succinate + CO2 + H2O [RHEA:21088] PMID:31004005
  (2R,3R)-dihydrokaempferol + 2-oxoglutarate + O2 => kaempferol + succinate + CO2 + H2O + H(+) [RHEA:61132] PMID:31004005
  (2R,3R)-dihydroquercetin + 2-oxoglutarate + O2 => quercetin + succinate + CO2 + H2O + H(+) [RHEA:61136] PMID:31004005
  (2R,3R)-dihydromyricetin + 2-oxoglutarate + O2 => myricetin + succinate + CO2 + H2O + H(+) [RHEA:61140] PMID:31004005
  Cofactors: L-ascorbate, Fe(2+)
  Evidence for the pathway: curator inference
Member: Myricetin 3-O-rhamnoside 1,2-glucosyltransferase UGT709G2, gene UGT709G2, UniProt A0A2Z5CV93, EC 2.4.1.-
  myricetin 3-O-alpha-L-rhamnoside + UDP-alpha-D-glucose => myricetin 3-O-[beta-D-glucosyl-(1->2)-alpha-L-rhamnoside] + UDP + H(+) [RHEA:61148] PMID:29967287, PMID:31004005
  Evidence for the pathway: curator inference
Member: Myricetin 3-O-rhamnosyltransferase UGT77B2, gene UGT77B2, UniProt A0A2Z5CVA1, EC 2.4.1.-
  myricetin + UDP-beta-L-rhamnose => myricetin 3-O-alpha-L-rhamnoside + UDP + H(+) [RHEA:61144] PMID:29967287, PMID:31004005
  Function: Rhamnosyltransferase involved in montbretin A (MbA) biosynthesis (PubMed:29967287, PubMed:31004005). Catalyzes the 3-O rhamnosylation of myricetin to produce myricetin 3-O-alpha-L-rhamnoside (MR), a precursor of MbA (PubMed:29967287, PubMed:31004005). MbA is a potent inhibitor of human pancreatic alpha-amylase and is being developed as drug candidate to treat type-2 diabetes (PubMed:29967287, PubMed:31004005). In vitro, is able to transfer UDP-glucose and UDP-xylose with 50-fold less efficiency compared with UDP-rhamnose (PubMed:29967287). In vitro, can use kaempferol or quercetin as substrates, although these two flavonols may not be physiological substrates in vivo (PubMed:29967287).
  Evidence for the pathway: curator inference

Pathway: Flavonoid metabolism in Crocosmia x crocosmiiflora (Montbretia) (Crocosmia aurea x Crocosmia pottsii).
